diuretic hormone 31
KEGG ortholog K28031
Symbol: DH31

## Genes in model organisms
* Drosophila melanogaster (fruit fly): Dh31
